Type: protein
Organism: Homo sapiens

Targets:
[this protein] up-regulates Immortality (phenotype) (indirect). PMID 11327115
[this protein] up-regulates Telomere_maintenance (phenotype). PMID 18680434

Regulator: TERT
Identifier: O14746
Protein name: Telomerase reverse transcriptase